The changes that are induced in cells by a deficiency of RPs
The role of the DNA damage response in zebrafish and cellular models of Diamond Blackfan anemia. Nadia Danilova, et al. Dis Model Mech. 2014 Jul;7(7):895-905. PMC4073278, Fig. 7

Schematic of the changes that are induced in cells by a deficiency of RPs. The nascent rRNA cannot be processed correctly in the absence of some RPs, which hypothetically leads to replication stress and DNA damage. Alongside this stress, global changes in nucleotide metabolism arise from (i) the necessity to catabolise defective rRNAs; (ii) the need to produce more rRNAs; (iii) the need to produce more dNTPs for DNA repair; (iv) the decreased availability of ATP and precursors for biosynthesis, caused by suppressed glycolysis; and (v) ADA activity destroying ATP. Altogether, metabolism perturbations lead to dNTP imbalance and ATP depletion. These factors can further exacerbate replication stress and DNA damage. The pattern of p53 phosphorylation that we observed is consistent with inputs from several kinases from the ATR-ATM-Chk1-Chk2 pathway. In addition, the activation of AMPK, caused by low ATP levels, can contribute to p53 activation. During replication stress and DNA damage, ATR kinase activates RNR (de novo pathway) to increase production of dNTPs, which are necessary for DNA repair. At the same time, ATM kinase activates the salvage enzyme DCK to produce more dNTPs through salvage pathways. Salvage pathways are barely used in healthy cells, but for stressed cells they are much more important, as illustrated by the increased incorporation of radioactively labeled deoxycytidine into the DNA of zebrafish that are deficient in RPs. Exogenous nucleosides rescue cells that are deficient in RPs by decreasing replication stress through providing additional dNTPs for DNA repair.

Candidate Homo sapiens genes, from OCR of the figure and alias matching: ADA, ATR, ATM, DCK, MTOR
